Candidate Homo sapiens genes, from OCR of the figure and alias matching: PSMA1, PSMA2, PSMA3, PSMA4, PSMA5, PSMA6, PSMA7, PSMA8, PSMB1, PSMB10, PSMB2, PSMB3, PSMB4, PSMB5, PSMB6, PSMB7, PSMB8, PSMB9, PSMC1, PSMC2, PSMC3, PSMC4, PSMC5, PSMC6, PSMD1, PSMD10, PSMD11, PSMD12, PSMD13, PSMD14, PSMD2, PSMD3, PSMD4, PSMD5, PSMD6, PSMD7, PSMD8, PSMD9, PSME1, PSME2, PSME3, PSMF1, SEM1, USP5, CTNNBL1, ERCC8, CSH1, HSPA9, CSH2, ERCC6

Caption: Model for the role of CstF in the DNA damage response. Coupling polyadenylation, transcription and DNA repair. After exposure to DNA damage-inducing agents, the elongating RNAP II-CstF holoenzyme complex stalls at sites of damage. A BRCA1/BARD1-containing complex is activated and recruited to sites of repair, inhibiting RNAP II and the associated polyadenylation machinery by ubiquitination followed by degradation of the RNAP IIO. This process facilitates repair by allowing access to the repair machinery, while simultaneously preventing polyadenylation of aborted nascent mRNAs, which are eliminated by exosome-mediated degradation in a nuclear surveillance pathway. Alternatively, the RNAP II complexes arrested at certain DNA lesions are not degraded, CSA and CSB proteins regulate the recruitment of chromatin remodeling and TCR factors (), and then RNAP II re-engages and continues transcription once repair is completed. Given that CstF-50 can functionally interact with all the elements of this model, we propose an important role for this protein in the transcription-coupled DNA damage response.
Paper: The 3′ processing factor CstF functions in the DNA repair response. Nurit Mirkin, et al. Nucleic Acids Res. 2008 Apr;36(6):1792-1804. PMC2330234, F5
Pathway figure: Model for the role of CstF in the DNA damage response
